ModelSEED biochemistry: compounds

torvoside H (cpd35282): formula C45H74O18, charge 0, mass 903.069; SMILES C[C@@H](CC[C@@]1(O)O[C@H]2C[C@H]3[C@@H]4C[C@H](O[C@@H]5O[C@H](C)[C@@H](O)[C@H](O[C@@H]6O[C@@H](C)[C@H](O)[C@@H](O)[C@H]6O)[C@H]5O)[C@H]5CC(=O)CC[C@]5(C)[C@H]4CC[C@]3(C)[C@H]2[C@@H]1C)CO[C@@H]1O[C@H](CO)[C@@H](O)[C@H](O)[C@H]1O; InChIKey DPXGNIHBGKCXMA-GXBWQGRMSA-N; MetaCyc CPD-15882
thio-NAD (cpd35283): formula C21H26N7O13P2S, charge -1, mass 678.483; SMILES Nc1ncnc2c1ncn2[C@@H]1O[C@H](COP(=O)([O-])OP(=O)([O-])OC[C@H]2O[C@@H]([n+]3c[c-]cc(C(=[NH2+])S)c3)[C@H](O)[C@@H]2O)[C@@H](O)[C@H]1O; InChIKey JLYDDIHTTIDGKU-NNYOXOHSSA-M; synonyms thionicotinamide-NAD; MetaCyc CPD-19562
2,3-dihydroxy-4-anisate (cpd35286): formula C8H7O5, charge -1, mass 183.14; SMILES COc1ccc(C(=O)[O-])c(O)c1O; InChIKey YGDRPEIHNMXLJM-UHFFFAOYSA-M; synonyms 2,3-dihydroxy-4-methoxybenzoate; 2,3-dihydroxy-p-anisate; MetaCyc CPD-19407; reaction: O2 + 2,3-dihydroxy-4-anisate => H+ + 2-hydroxy-3-carboxy-6-methoxy-hexa-2,4-dienoate (rxn42481)
(+)-corvol ether A (cpd35288): formula C15H26O, charge 0, mass 222.37; SMILES CC(C)[C@@]12CC[C@H](C)[C@H]3CC[C@](C)(C[C@H]31)O2; InChIKey WNZXPDXXLQCXHX-HHKCZIBZSA-N; synonyms (1R*,4S*,4aR*,7R*,8aR*)-4,7-dimethyl-1-(propan-2-yl)decahydro-1,7-epoxynaphthalene; (1R,4S,4aR,7R,8aR)-4,7-dimethyl-1-(propan-2-yl)decahydro-1,7-epoxynaphthalene; MetaCyc CPD-20136; ChEBI 137535; reaction: H2O + Farnesyldiphosphate <=> PPi + (+)-corvol ether A (rxn46221)
1,2-dipalmitoyl-phosphatidyl-N-methylethanolamine (cpd35289): formula C38H76NO8P, charge 0, mass 705.994; SMILES CCCCCCCCCCCCCCCC(=O)OC[C@H](COP(=O)([O-])OCC[NH2+]C)OC(=O)CCCCCCCCCCCCCCC; InChIKey QSBINWBNXWAVAK-PSXMRANNSA-N; synonyms phosphatidyl-N-methylethanolamine (dihexadecanoyl, n-C16:0); MetaCyc CPD-17314
cardiolipin (tetraoctadec-11-enoyl, n-C18:1) (cpd35290): formula C81H148O17P2, charge -2, mass 1455.997; SMILES CCCCCC/C=C/CCCCCCCCCC(=O)OC[C@H](COP(=O)([O-])OCC(O)COP(=O)([O-])OC[C@@H](COC(=O)CCCCCCCCC/C=C/CCCCCC)OC(=O)CCCCCCCCC/C=C/CCCCCC)OC(=O)CCCCCCCCC/C=C/CCCCCC; InChIKey HSSSADMXQPKIEB-WKQLLZFPSA-L; MetaCyc CPD-19675
5beta-cholestan-3beta-ol (cpd35292): formula C27H48O, charge 0, mass 388.676; SMILES CC(C)CCC[C@@H](C)[C@H]1CC[C@H]2[C@@H]3CC[C@@H]4C[C@@H](O)CC[C@]4(C)[C@H]3CC[C@]12C; InChIKey QYIXCDOBOSTCEI-NWKZBHTNSA-N; synonyms (3beta,5beta)-cholestan-3-ol; 5beta Coprostanol; coprostan-3-ol; coprostanol; coprosterol; MetaCyc CPD-21037; reaction: Acceptor + 5beta-cholestan-3beta-ol <=> 5alpha-Cholestan-3-one + Donor-H2 (rxn46227)
(p-hydroxyphenyl)acetamide (cpd35294): formula C8H9NO2, charge 0, mass 151.165; SMILES NC(=O)Cc1ccc(O)cc1; InChIKey YBPAYPRLUDCSEY-UHFFFAOYSA-N; synonyms 2-(4-hydroxyphenyl)acetamide; 2-(p-hydroxyphenyl)acetamide; 4-(hydroxyphenyl)acetamide; 4-hydroxybenzeneacetamide; p-(carbamoylmethyl)phenol; p-hydroxyphenylacetamide; MetaCyc CPD-16546
1-(4-methoxyphenyl)-N-methyl-N-[(3-methyloxetan-3-yl)methyl]methanamine (cpd35295): formula C14H22NO2, charge 1, mass 236.333; SMILES COc1ccc(C[NH+](C)CC2(C)COC2)cc1; InChIKey PHGMVEPLTMCGOB-UHFFFAOYSA-O; synonyms (4-methoxyphenyl)-N-methyl-N-[(3-methyloxetan-3-yl)methyl]methanaminium; MetaCyc CPD-20926; ChEBI 139161; reaction: 2-{[(4-methoxybenzyl)(methyl)amino]methyl}-2-methylpropane-1,3-diol => H2O + 1-(4-methoxyphenyl)-N-methyl-N-[(3-methyloxetan-3-yl)methyl]methanamine (rxn44192)
1'-carboxy-chondrochloren A (cpd35296): formula C28H41ClNO9, charge -1, mass 571.086; SMILES CCCC[C@@H](C)[C@H](O)[C@H](C)C(=O)/C(C)=C/C(OC)[C@@H](O)C(OC)C(=O)N[C@H](Cc1ccc(O)c(Cl)c1)C(=O)[O-]; InChIKey HYQSCHJXSUDQHR-VQLCFEIZSA-M; MetaCyc CPD-18435; reaction: FAD + H+ + 1'-carboxy-chondrochloren A <=> CO2 + FADH2 + chondrochloren A (rxn46432)
dapdiamide D (cpd35297): formula C12H20N4O5, charge 0, mass 300.314; SMILES CC(C)[C@H](NC(=O)[C@H](C[NH3+])NC(=O)/C=C/C(N)=O)C(=O)[O-]; InChIKey IRWJJINNIZZEIB-BRUQVKLWSA-N; MetaCyc CPD-17542
(R)-2-hydroxy-stearoyl-CoA (cpd35298): formula C39H66N7O18P3S, charge -4, mass 1045.968; SMILES CCCCCCCCCCCCCCCC[C@@H](O)C(=O)SCCNC(=O)CCNC(=O)[C@H](O)C(C)(C)COP(=O)([O-])OP(=O)([O-])OC[C@H]1O[C@@H](n2cnc3c(N)ncnc32)[C@H](O)[C@@H]1OP(=O)([O-])[O-]; InChIKey OJQMIXCIJFLULT-MXQBTARFSA-J; synonyms (2R)-2-hydroxyoctadecanoyl-CoA; MetaCyc CPD-14717; ChEBI 171666; reaction: Formyl-CoA + heptadecanal => (R)-2-hydroxy-stearoyl-CoA (rxn56317)
(3-(4-((2-oxa-6-azaspiro[3.3]heptan-6-yl)methyl)phenoxy)azetidin-1-yl)(5-(4-methoxyphenyl)-1,3,4-oxadiazol-2-yl)methanone (cpd35299): formula C25H27N4O5, charge 1, mass 463.512; SMILES COc1ccc(-c2nnc(C(=O)N3CC(Oc4ccc(C[NH+]5CC6(COC6)C5)cc4)C3)o2)cc1; InChIKey BKKPIQPFRAPEAY-UHFFFAOYSA-O; synonyms (3-(4-(2-oxa-6-azaspiro[3.3]heptan-6-ylmethyl)phenoxy)azetidin-1-yl)(5-(4-methoxyphenyl)-1,3,4-oxadiazol-2-yl)methanone; 6-{4-[(1-{[5-(4-methoxyphenyl)-1,3,4-oxadiazol-2-yl]carbonyl}azetidin-3-yl)oxy]benzyl}-2-oxa-6-azoniaspiro[3.3]heptane; AZD 1979(1+); AZD-1979(1+); AZD1979; MetaCyc CPD-20318; ChEBI 138980; reaction: M1 => H2O + (3-(4-((2-oxa-6-azaspiro[3.3]heptan-6-yl)methyl)phenoxy)azetidin-1-yl)(5-(4-methoxyphenyl)-1,3,4-oxadiazol-2-yl)methanone (rxn41378)
gamma-Glu-Leu (cpd35300): formula C11H19N2O5, charge -1, mass 259.281; SMILES CC(C)C[C@H](NC(=O)CC[C@H]([NH3+])C(=O)[O-])C(=O)[O-]; InChIKey MYFMARDICOWMQP-YUMQZZPRSA-M; synonyms gamma-L-glutamyl-L-leucine; gamma-L-glutamylleucine; gamma-glutamylleucine; MetaCyc CPD-20391
curcumin 4'-O-beta-D-gentiotetraside (cpd35303): formula C45H60O26, charge 0, mass 1016.953; SMILES COc1cc(/C=C/C(O)=C/C(=O)/C=C/c2ccc(O[C@@H]3O[C@H](CO[C@@H]4O[C@H](CO[C@@H]5O[C@H](CO[C@@H]6O[C@H](CO)[C@@H](O)[C@H](O)[C@H]6O)[C@@H](O)[C@H](O)[C@H]5O)[C@@H](O)[C@H](O)[C@H]4O)[C@@H](O)[C@H](O)[C@H]3O)c(OC)c2)ccc1O; InChIKey SXLFXLCZTZZULG-KQUFAFJRSA-N; MetaCyc CPD-14836; reaction: UDP-glucose + curcumin 4'-O-beta-D-gentiotrioside <=> UDP + H+ + curcumin 4'-O-beta-D-gentiotetraside (rxn44588)
(3E)-phytochromobilin (cpd35304): formula C33H34N4O6, charge -2, mass 582.655; SMILES C=CC1=C(C)/C(=C/C2=N/C(=C\c3[nH]c(/C=C4\NC(=O)[C@H](C)\C4=C/C)c(C)c3CCC(=O)[O-])C(CCC(=O)[O-])=C2C)NC1=O; InChIKey DKMLMZVDTGOEGU-UAWLBFNISA-L; MetaCyc CPD-15004; reaction: (3Z)-Phytochromobilin <=> (3E)-phytochromobilin (rxn47629)
3-hydroxy-4-(3-hydroxyphenyl)-1H-quinolin-2-one (cpd35309): formula C15H10NO3, charge -1, mass 252.249; SMILES O=c1[nH]c2ccccc2c(-c2cccc(O)c2)c1[O-]; InChIKey QIJIOTTYIGBOQA-UHFFFAOYSA-M; synonyms 3-hydroxy-4-(3-hydroxyphenyl)carbostyril; 4-(3-Hydroxyphenyl)-2,3-quinolinediol; viridicatol; MetaCyc CPD-18376
N-formyl-N-methylhydrazine (cpd35310): formula C2H6N2O, charge 0, mass 74.082; SMILES CN(N)C=O; InChIKey RSFOTOSOKJMMCB-UHFFFAOYSA-N; MetaCyc CPD-17681
(+)-isoafricanol (cpd35313): formula C15H26O, charge 0, mass 222.37; SMILES C[C@@H]1CC[C@H]2[C@]3(C)C[C@@H]3CC(C)(C)C[C@@]12O; InChIKey KVFZUTBKAXAVDX-CYHVGBIXSA-N; synonyms (1aS,4aR,5R,7aS,7bR)-3,3,5,7b-tetramethyldecahydro-4aH-cyclopropa[e]azulen-4a-ol; Isoafricanol; MetaCyc CPD-20075; ChEBI 137522; reaction: H2O + Farnesyldiphosphate => PPi + (+)-isoafricanol (rxn42047)
C95-dimycocerosyl phenolphthiocerol (cpd35315): formula C95H180O6, charge 0, mass 1418.463; SMILES CCCCCCCCCCCCCCCCCC[C@@H](C)C[C@@H](C)C[C@@H](C)C[C@@H](C)C(=O)O[C@H](CCCCCCCCCCCCCCCCc1ccc(O)cc1)C[C@@H](CCCC[C@H](C)[C@@H](CC)OC)OC(=O)[C@H](C)C[C@H](C)C[C@H](C)C[C@H](C)CCCCCCCCCCCCCCCCCC; InChIKey XRDQUVLZDCCHIL-FUYSPXIGSA-N; MetaCyc CPD-18665; reaction: (3R,4S,9R,11R)-27-(4-hydroxyphenyl)-3-methoxy-4-methylheptacosane-9,11-diol + 2 C30-mycocerosyl-MAS <=> 2 ACP + C95-dimycocerosyl phenolphthiocerol (rxn40740)
(2S)-3-(4-hydroxyphenyl)-2-[(4E,6E,8E,10E,12E)-2,6,10,12-tetramethyl-3-oxotetradeca-4,6,8,10,12-pentaenamido]propanoate (cpd35316): formula C27H32NO5, charge -1, mass 451.561; SMILES C/C=C(C)/C=C(C)/C=C/C=C(C)/C=C/C(=O)C(C)C(=O)N[C@@H](Cc1ccc(O)cc1)C(=O)[O-]; InChIKey QYOOOQHFZSDPSQ-BDJYZKQXSA-M; synonyms (2S)-3-(4-hydroxyphenyl)-2-[(4E,6E,8E,10E,12E)-2,6,10,12-tetramethyl-3-oxotetradeca-4,6,8,10,12-pentaenamido]propanoic acid; fusaridione A (open ring); MetaCyc CPD-17996; reaction: H2O + fusaridione A <=> H+ + (2S)-3-(4-hydroxyphenyl)-2-[(4E,6E,8E,10E,12E)-2,6,10,12-tetramethyl-3-oxotetradeca-4,6,8,10,12-pentaenamido]propanoate (rxn42843)
10-oxo-9(R)-hydroxy-12(Z),15(Z)-octadecadienoate (cpd35319): formula C18H29O4, charge -1, mass 309.425; SMILES CC/C=C\C/C=C\CC(=O)[C@H](O)CCCCCCCC(=O)[O-]; InChIKey NJAYHLDXCVDTEV-HEKZLEOUSA-M; synonyms 10-oxo-9-hydroxy-12(Z),15(Z)-octadecadienoic acid; 9(R)-alpha-ketol (linolenic acid); MetaCyc CPD-19357
3,3',4',5'-tetramethylmyricetin (cpd35320): formula C19H17O8, charge -1, mass 374.346; SMILES COc1cc(-c2oc3cc([O-])cc(O)c3c(=O)c2OC)cc(OC)c1OC; InChIKey YSXLGTWJLNLXKQ-UHFFFAOYSA-M; synonyms myricetin 3,3',4',5'-tetramethyl ether; MetaCyc CPD-14941; reaction: S-Adenosyl-L-methionine + 3',4',5'-trimethylmyricetin <=> S-Adenosyl-homocysteine + H+ + 3,3',4',5'-tetramethylmyricetin (rxn42381)
2-furanmethanethiol (cpd35323): formula C5H6OS, charge 0, mass 114.162; SMILES SCc1ccco1; InChIKey ZFFTZDQKIXPDAF-UHFFFAOYSA-N; synonyms 2-furfurylmercaptan; 2-furylmethanethiol; 2-furylmethyl mercaptan; 2-furylmethylsulfide; furan-2-ylmethanethiol; furfuryl thiol; MetaCyc CPD-14758; reaction: S-Adenosyl-L-methionine + 2-furanmethanethiol <=> S-Adenosyl-homocysteine + H+ + 2-[(methylsulfanyl)methyl]furan (rxn41101)
titanium (III) citrate (cpd35324): formula C12H22O14Ti, charge 0, mass 438.164; SMILES OC1C[C@]2(O)CC(O)[O][Ti]34([O]1)([O]C(O)C[C@](O)(CC(O)[O]3)[C@H](O)[O]4)[O][C@H]2O; InChIKey OXEYTOREFIZMJF-UHFFFAOYSA-N; MetaCyc CPD-19584
CPD-21318 (cpd35325): formula C24H25O10, charge -1, mass 473.455; SMILES CC1=C(C/C=C(\C)CCC(=O)O[C@@H]2O[C@H](C(=O)[O-])[C@@H](O)[C@H](O)[C@H]2O)C(=O)c2ccccc2C1=O; InChIKey RBYLPTIJYJSFIM-BHKMITIOSA-M; MetaCyc CPD-21318; reaction: UDPglucuronate + D-glucuronosyl-(4E)-4-methyl-6-(3-methyl-1,4-dioxonaphthalen-2-yl)hex-4-enoate <=> UDP + CPD-21318 (rxn46102)
14,8'-diapocarotene-14,8'-dial (cpd35327): formula C12H14O2, charge 0, mass 190.241; SMILES C/C(C=O)=C\C=C\C(C)=C\C=C\C=O; InChIKey NOURWHKLHSWPGX-KIUBFKPTSA-N; synonyms (2E,4E,6E,8E)-2,6-dimethyldeca-2,4,6,8-tetraenedial; 2,6-dimethyldeca-2,4,6,8-tetraenedial; all-trans-2,6-dimethyldeca-2,4,6,8-tetraenedial; MetaCyc CPD-15222; ChEBI 73152; reaction: O2 + all-trans-8'-Apo-beta-carotenal => 13'-apo-beta-carotenone + 14,8'-diapocarotene-14,8'-dial (rxn40628)
formyl-methanofuran d (cpd35328): formula C50H61N9O24, charge -6, mass 1172.078; SMILES [NH3+][C@@H](CCC(=O)N[C@@H](CCC(=O)N[C@@H](CCC(=O)N[C@@H](CCC(=O)N[C@@H](CCC(=O)N[C@@H](CCC(=O)N[C@@H](CCC(=O)NCCc1ccc(OCc2coc(CNC=O)c2)cc1)C(=O)[O-])C(=O)[O-])C(=O)[O-])C(=O)[O-])C(=O)[O-])C(=O)[O-])C(=O)[O-]; InChIKey GZQWHHRGCLALAY-QJCLFNHPSA-H; MetaCyc CPD-17234
2-(2-carboxylethyl)-3-isoxazolin-5-one (cpd35329): formula C6H6NO4, charge -1, mass 156.118; SMILES O=C([O-])CCn1ccc(=O)o1; InChIKey VMNRJSTVDJEIPJ-UHFFFAOYSA-M; MetaCyc CPD-16451
(16:3delta(7,10,13)) (cpd35331): formula C16H25O2, charge -1, mass 249.372; SMILES CC/C=C\C/C=C\C/C=C\CCCCCC(=O)[O-]; InChIKey KBGYPXOSNDMZRV-PDBXOOCHSA-M; synonyms (7Z,10Z,13Z)-hexadeca-7,10,13-trienoate; (7Z,10Z,13Z)-hexadecatrienoate; (7Z,10Z,13Z)-hexadecatrienoic acid; hexadeca 7,10,13-trienoic acid; MetaCyc CPD-17291
2-aminofluorene (cpd35334): formula C13H11N, charge 0; SMILES Nc1ccc2c(c1)Cc1ccccc1-2; InChIKey CFRFHWQYWJMEJN-UHFFFAOYSA-N; MetaCyc CPD0-2529
4H-pyran (cpd35335): formula C5H6O, charge 0, mass 82.102; SMILES C1=COC=CC1; InChIKey MRUWJENAYHTDQG-UHFFFAOYSA-N; MetaCyc CPD-15490
N-methylnorbelladine (cpd35336): formula C16H20NO3, charge 1, mass 273.331; SMILES C[NH+](CCc1ccc(O)cc1)Cc1ccc(O)c(O)c1; InChIKey XLNBRORKHXAMBJ-UHFFFAOYSA-O; MetaCyc CPD-19422
DC-52 (cpd35337): formula C18H21N2O4, charge -1, mass 329.375; SMILES COc1cccc2c1[C@@H]1CO[C@@H]3[C@@H]4C[C@@H](C(=O)[O-])[C@H]([C@H](C2)N31)N4C; InChIKey VOUMVHRRAVBACH-RXCQEBQVSA-M; synonyms KW2152; quinocarcin; MetaCyc CPD-18028